A logical model

- PIP3: levels 0-1. Reviews: Vanhaesebroeck, the Biochemical Journal, 2000 (doi:10.1042/0264-6021:3460561): PI3K, PDK, and Akt activation. Okkenhaug, Biochemical Society Transactions, 2004: PI3K role in T cell activation. Schulze-Luehrmann, Immunity, 2006 (doi:10.1016/j.immuni.2006.10.010): TCR signaling to NFkB. Gloire, Biochemical Society Transactions, 2007 (doi: 10.1042/BST035027710.1042/BST0350277): Review on SHIP-1. Buckler, Immunological Reviews, 2008 (doi:10.1111/j.1600-065X.2008.00650.x): Regulation of T cell responses by PTEN. Takada, Nature Reviews. Immunology, 2009 (doi:10.1038/nri2657): T cell homeost
- Akt1/2: symbol Akt; levels 0-1. HGNC:391 HGNC:392 Reviews: Vanhaesebroeck, the Biochemical Journal, 2000 (doi:10.1042/0264-6021:3460561): PI3K, PDK, and Akt activation. Bauer, Molecular Immunology, 2002 (doi:10.1016/S0161-5890(02)00011-1): PKC and Akt are partners in TCR/CD28 signaling. Isakov, Annual Reviews. Immunology, 2002 (doi:10.1146/annurev.immunol.20.120701.074321): PKC theta in TCR/CD28 signaling. Schulze-Luehrmann, Immunity, 2006 (doi:10.1016/j.immuni.2006.10.010): TCR signaling to NFkB. Saibil, Current Opinion in Immunology, 2007 (doi:10.1016/j.coi.2007.08.005): Anergy and Cell Cycle. Takada, Nature Reviews. Immun
- PLC gamma1: symbol PLCg; levels 0-1. HGNC:9065 Reviews: Kim, Experimental and Molecular Medicine, 2000 (doi:10.1038/emm.2000.18): PLCg mechanism of action. Schaeffer, Current Opinion In Immunology, 2000 (doi:10.1016/S0952-7915(00)00088-1): Lck phosphorylates Itk and Rlk, and they phosphorylate and activates PLCg. Itk requires PIP3. ZAP70 indirectly mediates Itk phosphorylation. Rlk phosphorylates SLP76. Leo, Current Opinion In Immunology, 2002 (doi:10.1172/JCI200214942): LCP2(SLP76) is recruited to LAT through GADS(GRAP2), where it is phosphorylated. August, The Journal Of Biochemistry And Celullar Biology, 2002 (doi:10.1016/S135
- FKHR: symbol Foxo1; levels 0-1. HGNC:3819 Reviews: Vanhaesebroeck, the Biochemical Journal, 2000 (doi:10.1042/0264-6021:3460561): PI3K, PDK, and Akt activation. Bauer, Molecular Immunology, 2002 (doi:10.1016/S0161-5890(02)00011-1): PKC and Akt are partners in TCR/CD28 signaling. Takada, Nature Reviews. Immunology, 2009 (doi:10.1038/nri2657): T cell homeostasis. Hemmings, Cold Spring Harbor Perspectives in Biology, 2012 (doi:10.1101/cshperspect.a011189): PI3K pathway. Newton, Frontiers in Immunology, 2012 (doi:10.3389/fimmu.2012.00151): PTEN in T cells. Gamper, Frontiers in Immunology, 2012 (doi:10.3389/fimmu.2012.00312): PI3
- P27K: symbol CDKN1B; levels 0-1. HGNC:1785 Reviews: Vanhaesebroeck, the Biochemical Journal, 2000 (doi:10.1042/0264-6021:3460561): PI3K, PDK, and Akt activation. Bauer, Molecular Immunology, 2002 (doi:10.1016/S0161-5890(02)00011-1): PKC and Akt are partners in TCR/CD28 signaling. Saibil, Current Opinion in Immunology, 2007 (doi:10.1016/j.coi.2007.08.005): Anergy and Cell Cycle. Takada, Nature Reviews. Immunology, 2009 (doi:10.1038/nri2657): T cell homeostasis. Hemmings, Cold Spring Harbor Perspectives in Biology, 2012 (doi:10.1101/cshperspect.a011189): PI3K pathway. Newton, Frontiers in Immunology, 2012 (doi:10.3389/fimmu.201
- P21C: symbol CDKN1A; levels 0-1. HGNC:1784 Reviews: Hemmings, Cold Spring Harbor Perspectives in Biology, 2012 (doi:10.1101/cshperspect.a011189): PI3K pathway. Papers: Ouyang, Nature, 2012 (doi:10.1038/nature11581): Foxo1-dependent transcriptional programs. - Mouse mutant T reg cells.
- BCL2L1: symbol Bclxl; levels 0-1. HGNC:992 Reviews: Vanhaesebroeck, the Biochemical Journal, 2000 (doi:10.1042/0264-6021:3460561): PI3K, PDK, and Akt activation. Bauer, Molecular Immunology, 2002 (doi:10.1016/S0161-5890(02)00011-1): PKC and Akt are partners in TCR/CD28 signaling. Isakov, Annual Reviews. Immunology, 2002 (doi:10.1146/annurev.immunol.20.120701.074321): Akt inhibits BAD and apoptosis. Okkenhaug, Biochemical Society Transactions, 2004 (doi:10.1042/): PI3K role in T cell activation. Takada, Nature Reviews. Immunology, 2009 (doi:10.1038/nri2657): T cell homeostasis. Riha, Self/nonself, 2010 (doi:10.4161/self.1.3.129
- RHEB2: symbol RHEBL1; levels 0-1. HGNC:21166 Gamper, Frontiers in Immunology, 2012 (10.3389/fimmu.2012.00312): PI3K, mTOR-dependent and -independent pathways. Okkenhaug, Annual Reviews. Immunology, 2013 (doi:10.1146/annurev-immunol-032712-095946): Signaling by PI3K. Indirect.
- RNF56: symbol CBLB; levels 0-1. HGNC:1542 Reviews: Thien, Biochemical Journal, 2005 (doi:10.1042/BJ20050892): CCBL and CBLB regulation. Schmitz, Science Signaling, 2009 (doi:10.1126/scisignal.276pe38): CBLB in T cells. Papers: Fang, Nature Immunology, 2001 (doi:10.1038/ni0901-870): CBLB inhibits p85. - In Jurkat T cells and mouse (C57BL/6) primary T cells. Naramura, Nature Immunology, 2002 (doi:10.1038/ni855): CBLB sets a threshold for TCR mediated signaling. - In murine primary CD4 T cells. Qiao, Molecular and Cellular Biology, 2008 (doi:10.1128/MCB.01505-07): CBLB regulation of NFkB activation. - In murine T cells.
- CCBLp: levels 0-1. HGNC:1541 Reviews: Kane, Current Opinion in Immunology, 2000 (doi:10.1016/S0952-7915(00)00083-2): TCR signaling review. Duan, Immunity, 2004 (doi:10.1016/j.immuni.2004.06.012): CBL role in downregulation of signaling receptors. Thien, Biochemical Journal, 2005 (doi:10.1042/BJ20050892): CBL is activated by Fyn, it is recruited to the Signalosome after TCR engegment. It downregulates Z chain and Zap70 activity. Kannan, The International Journal of Biochemistry and Cell Biology, 2012 (doi:10.1016/j.biocel.2012.08.023): TCR signaling review. Bartelt, Wiley interdisciplinary reviews. Systems biolog
- CCBL: levels 0-1. HGNC:1541 Reviews: Kane, Current Opinion in Immunology, 2000 (doi:10.1016/S0952-7915(00)00083-2): TCR signaling review. Thien, Biochemical Journal, 2005 (10.1042/BJ20050892): CBL is activated by Fyn, it is recruited to the Signalosome after TCR engegment. It downregulates Z chain and Zap70 activity. Bartelt, Wiley interdisciplinary reviews. Systems biology and medicine, 2013 (10.1002/wsbm.1194): LAT integrate signals from TCR. Papers: Naramura, Nature Immunology, 2002 (10.1038/ni855): CCBL induces ligand-induced TCR downmodulation.. - In murine primary CD4 T cells. Thien, The EMBO Journal, 200
- G25K: symbol CDC42; levels 0-1. HGNC:1736 Reviews: Tybulewicz, Current Opinion in Immunology, 2005 (doi:10.1016/j.coi.2005.04.003): Review on VAV proteins. Smith-Garvin, Annual Review of Immunology, 2009 (doi:10.1146/annurev.immunol.021908.132706): TCR signaling and activation. Bartelt, Wiley interdisciplinary reviews. Systems biology and medicine, 2013 (doi:10.1002/wsbm.1194): LAT integrate signals from TCR. Matalon, Immunological Reviews, 2013 (doi:10.1111/imr.12112): Actin remodeling Papers: Kim, Nature, 2000 (doi:10.1038/35004513): Regulations of WASp activation. - Purified recombinant proteins. Cannon, Immunity, 2001 (1
- TEP1: symbol PTEN; levels 0-1. HGNC:9588 Reviews: Harris, The Journal of Biological Chemistry (doi:10.1074/jbc.R700044200):Phosphoinositide Lipid Phosphatases. Buckler, Immunological Reviews, 2008 (doi:10.1111/j.1600-065X.2008.00650.x): Review on PTEN Hemmings, Cold Spring Harbor Perspectives in Biology, 2012 (doi:10.1101/cshperspect.a011189): PI3K pathway. Newton, Frontiers in Immunology, 2012 (doi:10.3389/fimmu.2012.00151): PTEN in T cells. Papers: Buckler, Journal of Immunology, 2006, (doi:10.4049/jimmunol.177.7.4262): PTEN imposes a requirement of CD28 costimulation for the induction of the PI3K pathway. - In murine (OT
- SHIP1: symbol INPP5D; levels 0-1. HGNC:6079 Reviews: Gloire, Biochemical Society Transactions, 2007 (doi: 10.1042/BST035027710.1042/BST0350277): Review on SHIP-1. Harris, The Journal of Biological Chemistry (doi:10.1074/jbc.R700044200):Phosphoinositide Lipid Phosphatases. Parry, Biochimica et Biophysica Acta, 2010 (10.1016/j.bbapap.2009.09.019): Review on SHIP-1. Balla, Physiological Reviews, 2013 (doi:10.1152/physrev.00028.2012): Phosphoinositides regulation. Srivastava, Frontiers in Immunology, 2013 (doi:10.3389/fimmu.2013.00288): Phosphoinositides regulation.
- PTPN6: levels 0-1. HGNC:9658 Reviews: Pao, Annual Reviews Immunology, 2007 (doi: 10.1146/annurev.immunol.23.021704.115647): ERK phosphorylate Lck in S59, preventing PTPN6 recruitment and Lck inactivation. Huse, Journal Of Cell Science, 2009 (doi:10.1242/jcs.042762): Shp1 dephosphorylate Lck. Hebeisen, Journal of Clinical Investigation, 2013: ERK phosphorylates Lck and prevents its association with PTPN6 (SHP1). Papers: Stefanova, Nature Immunology, 2003 (doi:10.1038/ni895): ERK phosphorylates LCK and prevents PTPN6 (SHP1)-mediated LCK inhibition. - In mouse T cells, 5C.C7 T cells, and 293T cells.
- PTPN11: levels 0-1. HGNC:9644 Reviews: Saito, Immunological Reviews, 2003 (PMID:12670402): Negatve feedback of T cell activation. Pao, Annual Reviews Immunology, 2007 (doi:10.1146/annurev.immunol.23.021704.115647): Reviews on Phosphatases. Papers: Yamasaki, Journal of Biological Chemistry, 2001 (doi:10.1074/jbc.M105384200): GAB2 recruitment and activation. - In T cell lines: 21-1-8, Jurkat and 2B4. Yamasaki, Mollecular And Cellular Biology, 2003 (doi:10.1128/MCB.23.7.2515): GAB2 interacts with GRAP2 and GRB2 for inhibiting TCR signals. - Jurkat T, Jurkat J.EcoR cells, LAT-deficient Jurkat cell line J.CaM2.5, and
- PTPN22: levels 0-1. Reviews: Wu, The Journal Of Biological Chemistry, 2006 (doi:10.1074/jbc.M600498200): PTPN22(LYP) dephosphorylates and inhibits Lck, ZAP70,Vav, CD3e y TCRZ. Pao, Annual Reviews Immunology, 2007 (doi:10.1146/annurev.immunol.23.021704.115647i): Reviews on Phosphatases. Vang, Nature Chemical Biology, 2012 (doi:10.1038/nchembio.916.): LYP inhibits TCR signaling. Chakraborty and Weiss, Nature Immunology, 2014 (doi:10.1038/ni.2940): PTPN22 dephosphorylates LCK pTyr394.
- A20: symbol TNFAIP3; levels 0-1. TNFAIP3, A20
- DUSP14, DUSP16: symbol DUSP; levels 0-1. HGNC:3071 HGNC:17909 Reviews: Patterson, Biochemical Journal, 2009 (doi:10.1042/BJ20082234): Review on DUSPS. Papers: Kumabe, Microbiology and Immunology, 2010 (doi:10.1111/j.1348-0421.2009.00188.x): DUSP16 negatively regulates JNK. - In murine naive CD4 and CD8 T cells.
- PAG1: levels 0-1. HGNC:30043 Reviews: Torgersen, The Journal of Biological Chemistry, 2001 (10.1074/jbc.C100014200): PAG regulates CSK during TCR signaling. Davidson, Mollecular And Cellular Biology, 2003 (10.1128/MCB.23.6.2017): PAG interacts with Csk to inhibit Lck activation. TCR ligation induces the disociation of PAG-Csk interaction and promotes T cell activation. Solheim, The Journal of Biological Chemistry, 2008 (10.1074/jbc.M705215200): PAG is phosphorylated by FYN which recruits CSK to the Immunological synapse. Salmond, Immunological Reviews, 2009 (10.1111/j.1600-065X.2008.00745.x): LCK and FYN functi
- PPP3CA/B, CALNA: symbol PPP3C; levels 0-1. HGNC:9314 HGNC:9315 Reviews: Macián, Oncogene, 2001 (doi:10.1038/sj.onc.1204386): NFAT and AP-1 activation. Hogan, Genes and Development, 2003 (doi:10.1101/gad.1102703.GENES): Calcineurin/NFAT pathway. Macian, Nature Reviews. Immunology, (doi:10.1038/nri1632): Review on NFAT Smith-Garvin, Annual Review of Immunology, 2009 (doi:10.1146/annurev.immunol.021908.132706): TCR signaling and activation. Liu, Immunological Reviews, 2009 (doi:10.1111/j.1600-065X.2008.00756.x): Cabin1 Gachet, General physiology and biophysics, 2009 (PMID: 20093726): Calcineuron/NFAT signaling.
- Calcipressin: symbol RCAN1; levels 0-1. HGNC:3040 Reviews: Macian, Nature Reviews. Immunology, (doi:10.1038/nri1632): Review on NFAT Liu, Immunological Reviews, 2009 (doi:10.1111/j.1600-065X.2008.00756.x): Cabin1
- Calmodulin 1: symbol CALM1; levels 0-1. HGNC:1442 REviews: Macián, Oncogene, 2001 (doi:10.1038/sj.onc.1204386): NFAT and AP-1 activation. Hogan, Genes and Development, 2003 (doi:10.1101/gad.1102703.GENES): Calcineurin/NFAT pathway. Macian, Nature Reviews. Immunology, (doi:10.1038/nri1632): Review on NFAT Racioppi, TRENDS in Immunology, 2008 (doi:10.1016/j.it.2008.08.005): CAMKIV Smith-Garvin, Annual Review of Immunology, 2009 (doi:10.1146/annurev.immunol.021908.132706): TCR signaling and activation. Gachet, General physiology and biophysics, 2009 (PMID: 20093726): Calcineuron/NFAT signaling. Papers: Yu, The Journal of Immunology, 20
- Camk2a/b: symbol Camk2; levels 0-1. HGNC:1460 HGNC:1461 Reviews: Domańska-Janik, Acta neurobiologiae experimentalis, 1996 (PMID: 8768309): Review in Protein Serine/threonine kinases. Mayr, Nature Reviews. Molecular Cell Biology, 2001 (doi:10.1038/35085068): Review on CREB. Smith-Garvin, Annual Review of Immunology, 2009 (doi:10.1146/annurev.immunol.021908.132706): TCR signaling and activation.
- CAMKIV: symbol Camk4; levels 0-1. HGNC:1464 Reviews: Mayr, Nature Reviews. Molecular Cell Biology, 2001 (doi:10.1038/35085068): Review on CREB. Racioppi, TRENDS in Immunology, 2008 (doi:10.1016/j.it.2008.08.005): CAMKIV Smith-Garvin, Annual Review of Immunology, 2009 (doi:10.1146/annurev.immunol.021908.132706): TCR signaling and activation. Liu, Immunological Reviews, 2009 (doi:10.1111/j.1600-065X.2008.00756.x): Cabin1 Papers: Yu, The Journal of Immunology, 2001 (doi:10.4049/jimmunol.166.1.284): CREB activation by TCR/CD28 signals. - In EL4 T lymphoma cells.
- CARD11a: levels 0-1. Reviews: Schulze-Luehrmann, Immunity, 2006 (doi:10.1016/j.immuni.2006.10.010): TCR signaling to NFkB. Smith-Garvin, Annual Review of Immunology, 2009 (doi:10.1146/annurev.immunol.021908.132706): TCR signaling and activation. Riha, Self/nonself, 2010 (doi:10.4161/self.1.3.12968): CD28 co-signaling. Blonska, Cell Research, 2011 (doi:10.1038/cr.2010.182): NFkB activation by CARMA.
- CARMA1: symbol CARD11; levels 0-1. HGNC:16393 Reviews: Schulze-Luehrmann, Immunity, 2006 (doi:10.1016/j.immuni.2006.10.010): TCR signaling to NFkB. Smith-Garvin, Annual Review of Immunology, 2009 (doi:10.1146/annurev.immunol.021908.132706): TCR signaling and activation. Riha, Self/nonself, 2010 (doi:10.4161/self.1.3.12968): CD28 co-signaling. Blonska, Cell Research, 2011 (doi:10.1038/cr.2010.182): NFkB activation by CARMA.
- Akap79: symbol Akap5; levels 0-1. HGNC:375 Reviews: Macian, Nature Reviews. Immunology, (doi:10.1038/nri1632): Review on NFAT
- BCL2L8: symbol BAD; levels 0-1. HGNC:936 Reviews: Vanhaesebroeck, the Biochemical Journal, 2000 (doi:10.1042/0264-6021:3460561): PI3K, PDK, and Akt activation. Bauer, Molecular Immunology, 2002 (doi:10.1016/S0161-5890(02)00011-1): PKC and Akt are partners in TCR/CD28 signaling. Isakov, Annual Reviews. Immunology, 2002 (doi:10.1146/annurev.immunol.20.120701.074321): Akt inhibits BAD and apoptosis. Takada, Nature Reviews. Immunology, 2009 (doi:10.1038/nri2657): T cell homeostasis. Riha, Self/nonself, 2010 (doi:10.4161/self.1.3.12968): CD28 co-signaling. Hemmings, Cold Spring Harbor Perspectives in Biology, 2012 (doi:10.1101/cs
- CIPER: symbol Bcl10; levels 0-1. HGNC:989 Reviews: Schulze-Luehrmann, Immunity, 2006 (doi:10.1016/j.immuni.2006.10.010): TCR signaling to NFkB. Smith-Garvin, Annual Review of Immunology, 2009 (doi:10.1146/annurev.immunol.021908.132706): TCR signaling and activation. Riha, Self/nonself, 2010 (doi:10.4161/self.1.3.12968): CD28 co-signaling. Blonska, Cell Research, 2011 (doi:10.1038/cr.2010.182): NFkB activation by CARMA.
- Ca: levels 0-1. Reviews: Macián, Oncogene, 2001 (doi:10.1038/sj.onc.1204386): NFAT and AP-1 activation. Hogan, Genes and Development, 2003 (doi:10.1101/gad.1102703.GENES): Calcineurin/NFAT pathway. Racioppi, TRENDS in Immunology, 2008 (doi:10.1016/j.it.2008.08.005): CAMKIV Smith-Garvin, Annual Review of Immunology, 2009 (doi:10.1146/annurev.immunol.021908.132706): TCR signaling and activation. Brownlie, Nature Reviews. Immunology, 2013 (doi:10.1038/nri3403): Review on TCR signaling. Papers: Yu, The Journal of Immunology, 2001 (doi:10.4049/jimmunol.166.1.284): CREB activation by TCR/CD28 signals. - In EL4 T ly
- Cabin1: levels 0-1. HGNC:24187 Reviews: Liu, Immunological Reviews, 2009 (doi:10.1111/j.1600-065X.2008.00756.x): Cabin1
- Phosphorylated RAC1: symbol RAC1p1; levels 0-1. Reviews: Tybulewicz, Current Opinion in Immunology, 2005 (doi:10.1016/j.coi.2005.04.003): Review on VAV proteins. Smith-Garvin, Annual Review of Immunology, 2009 (doi:10.1146/annurev.immunol.021908.132706): TCR signaling and activation. Gu, Immunological Reviews, 2009 (doi:10.1111/j.1600-065X.2008.00751.x): Review on Abl. Brownlie, Nature Reviews. Immunology, 2013 (doi:10.1038/nri3403): Review on TCR signaling. Matalon, Immunological Reviews, 2013 (doi:10.1111/imr.12112): Actin remodeling Papers: Kaga, Journal of Immunology, 1998: Rac1 in the rearrangement of Cytoskeleton. - In mouse T cell li
- Phosphorylated RAC2: symbol RAC1p2; levels 0-1. Reviews: Brownlie, Nature Reviews. Immunology, 2013 (doi:10.1038/nri3403): Review on TCR signaling. Smith-Garvin, Annual Review of Immunology, 2009 (doi:10.1146/annurev.immunol.021908.132706): TCR signaling and activation. Papers: Tartare-Deckert, Journal of Biological Chemistry, 2001 (doi:10.1074/jbc.M010588200): Vav2 and Vav1 activate c-Fos Serum Response Element. - In Simian virus 40 T antigen-transfected human leukemic Jurkat T cells (Jurkat-TAg) and Jurkat clone JE6.1. Charvet, The Journal of Biological Chemistry, 2002 (doi:10.1074/jbc.M111627200): VAV1 and VAV2 mediate SRF activation and
- p21-RAC1 or TC25: symbol RAC1; levels 0-1. HGNC:9801 Reviews: Smith-Garvin, Annual Review of Immunology, 2009 (doi:10.1146/annurev.immunol.021908.132706): TCR signaling and activation. Brownlie, Nature Reviews. Immunology, 2013 (doi:10.1038/nri3403): Review on TCR signaling. Papers: Kaga, Journal of Immunology, 1998 (PMID:9551951): Rac1 in the rearrangement of Cytoskeleton. - In mouse T cell line EL4. Salojin, Journal of Immunology, 1999 (PMID: 10395678): TCR and CD28 are coupled through Zap70 to the activation of Vav-Rac1-p38 pathway. - In Lck-negative JCaM1.6 cells, the human Jurkat cell line E6.1, P116 ZAP-70-deficient cell line (a
- RAF1: levels 0-1. HGNC:9829 Reviews: Smith-Garvin, Annual Review of Immunology, 2009 (doi:10.1146/annurev.immunol.021908.132706): TCR signaling and activation. Kannan, The International Journal of Biochemistry and Cell Biology, 2012 (doi:10.1016/j.biocel.2012.08.023): TCR signaling review. Papers: Reynolds, The Journal of Biological chemistry, 2004 (doi:10.1074/jbc.M400257200): Vav1 functions in TCR signaling. - In mouse thymocites
- p21Ras, HRAS1: symbol HRAS; levels 0-1. HGNC:5173 Reviews: Saibil, Current Opinion in Immunology, 2007 (doi:10.1016/j.coi.2007.08.005): Anergy and Cell Cycle. Smith-Garvin, Annual Review of Immunology, 2009 (doi:10.1146/annurev.immunol.021908.132706): TCR signaling and activation. Stone, Genes and Cancer, 2011 (doi:10.1177/1947601911408082): RASGRP1 activation. Kannan, The International Journal of Biochemistry and Cell Biology, 2012 (doi:10.1016/j.biocel.2012.08.023): TCR signaling review. Bartelt, Wiley interdisciplinary reviews. Systems biology and medicine, 2013 (doi:10.1002/wsbm.1194): LAT integrate signals from TCR. Jun, Fronti
- RASGRP: symbol RASGRP1; levels 0-1. HGNC:9878 Reviews: Ebinu. Science, 1998 (doi:10.1126/science.280.5366.1082): RASGRP1 activation. Stone, Genes and Cancer, 2011 (doi:10.1177/1947601911408082): RASGRP1 activation. Smith-Garvin, Annual Review of Immunology, 2009 (doi:10.1146/annurev.immunol.021908.132706): TCR signaling and activation. Kannan, The International Journal of Biochemistry and Cell Biology, 2012 (10.1016/j.biocel.2012.08.023): TCR signaling review. Bartelt, Wiley interdisciplinary reviews. Systems biology and medicine, 2013 (doi:10.1002/wsbm.1194): LAT integrate signals from TCR. Jun, Frontiers in Immunology, 2013 (d
- RLK: symbol TXK; levels 0-1. HGNC:12434 Reviews: Schaefer, Current Opinion In Immunology, 2000 (doi:10.1016/S0952-7915(00)00088-1): Lck phosphorylates Itk and Rlk, and they phosphorylate and activates PLCg. Itk requires PIP3. ZAP70 indirectly mediates Itk phosphorylation. Rlk phosphorylates SLP76. Kane, Current Opinion in Immunology (doi:10.1016/S0952-7915(00)00083-2): TCR signaling review. August, The Journal of Biochemistry And Celullar Biology, 2002 (doi:10.1016/S1357-2725(02)00068-7): Lck phosphorylates and activates ZAP70, Itk and Rlk. Zap70 phosphorylates LAT and SLP76. Itk and Rlk phosphorylate PLCg. Berg, Annual R
- RSK1: symbol RPS6KA1; levels 0-1. HGNC:10430 Reviews: Mayr, Nature Reviews. Molecular Cell Biology, 2001 (doi:10.1038/35085068): Review on CREB. Papers: Yu, The Journal of Immunology, 2001 (doi:10.4049/jimmunol.166.1.284): CREB activation by TCR/CD28 signals. - In EL4 T lymphoma cells. Appleman, Journal of Immunology, 2002, (doi:10.4049/jimmunol.168.6.2729): CD28 and TCR signals mediate PI3K activation and Cell Cycle progression. Inferred. - In human peripheral T cells.
- 3BP2: symbol SH3BP2; levels 0-1. HGNC:10825 Papers: Deckert, Immunity, 1998 (doi:10.1016/S1074-7613(00)80657-3): 3BP2 functions. - In Jurkat-TAg cells, Wild-type Jurkat (clone E6.1), CEM, HUT-78, Raji, U937, Jurkat cells lacking Zap-70 (P116), murine CD4+ DBHy3 and CD8+ B3Z T cell hybridomas. Charvet, The Journal of Biological Chemistry, 2002 (doi:10.1074/jbc.M111627200): Vav activates SFR through MEK kinase. - In Jurkat T cells (clone JE6.1) and simian virus 40 T antigen-transfected human leukemic Jurkat T cells (Jurkat-TAg). Foucault, BLOOD,2005 (doi:10.1182/blood-2003-08-2965):3BP2 intracts with Vav and regulates NFAT acti
- WASF2: symbol WAVE; levels 0-1. HGNC:12733 Reviews: Gu, Immunological Reviews, 2009 (doi:10.1111/j.1600-065X.2008.00751.x): Review on Abl. Smith-Garvin, Annual Review of Immunology, 2009 (doi:10.1146/annurev.immunol.021908.132706): TCR signaling and activation. Matalon, Immunological Reviews, 2013 (doi:10.1111/imr.12112): Actin remodeling Papers: Charvet, The Journal of Biological Chemistry, 2002 (doi:10.1074/jbc.M111627200): VAV1 and VAV2 mediate SRF activation and c-FOS expresion through RAC1/CDC42 pathways. - In Jurkat T cells (clone JE6.1), and simian virus 40 T antigen-transfected human leukemic Jurkat T cells (Jurkat-T
- WASp: symbol WAS; levels 0-1. HGNC:12731 Reviews: Tybulewicz, Current Opinion in Immunology, 2005 (doi:10.1016/j.coi.2005.04.003): Review on VAV proteins. Gu, Immunological Reviews, 2009 (doi:10.1111/j.1600-065X.2008.00751.x): Review on Abl. Smith-Garvin, Annual Review of Immunology, 2009 (doi:10.1146/annurev.immunol.021908.132706): TCR signaling and activation. Bartelt, Wiley interdisciplinary reviews. Systems biology and medicine, 2013 (doi:10.1002/wsbm.1194): LAT integrate signals from TCR. Matalon, Immunological Reviews, 2013 (doi:10.1111/imr.12112): Actin remodeling Papers. Kim, Nature, 2000 (doi:10.1038/35004513): Re
- HS1: symbol HCLS1; levels 0-1. HGNC:4844 Reviews: Gu, Immunological Reviews, 2009 (doi:10.1111/j.1600-065X.2008.00751.x): Review on Abl. Smith-Garvin, Annual Review of Immunology, 2009 (doi:10.1146/annurev.immunol.021908.132706): TCR signaling and activation. Papers: Gomez, Immunity, 2006, (doi:10.1016/j.immuni.2006.03.022): HS1 regulates actin remodeling. - In Jurkat T cells, pri-mary human CD4+ T cells, and murine DO11.10 TCR Tg T cells. Huang, BLOOD, 2008 (doi:10.1182/blood-2007-10-118232): Abl role in actin remodeling. - In Jurkat T cells and mouse primary CD4 T cells.
- ARP2/3 or ACTR2/3: symbol ARP; levels 0-1. HGNC:169 HGNC:170 Reviews: Tybulewicz, Current Opinion in Immunology, 2005 (doi:10.1016/j.coi.2005.04.003): Review on VAV proteins. Smith-Garvin, Annual Review of Immunology, 2009 (doi:10.1146/annurev.immunol.021908.132706): TCR signaling and activation. Gu, Immunological Reviews, 2009 (doi:10.1111/j.1600-065X.2008.00751.x): Review on Abl. Matalon, Immunological Reviews, 2013 (doi:10.1111/imr.12112): Actin remodeling Papers: Kim, Nature, 2000 (doi:10.1038/35004513): Regulations of WASp activation. - Purified recombinant proteins. Labno, Current Biology, 2003 (doi:10.1016/j.cub.2003.08.005): It
- FRAP: symbol mTOR; levels 0-1. HGNC=3942 Reviews: Kannan, The International Journal of Biochemistry and Cell Biology, 2012 (doi: 10.1016/j.biocel.2012.08.023): TCR signaling review. Waickman, Immunological Reviews, 2012 (doi:10.1111/j.1600-065X.2012.01152.x): mTOR/Akt pathway. Hemmings, Cold Spring Harbor Perspectives in Biology, 2012 (doi:10.1101/cshperspect.a011189): PI3K pathway. Gamper, Frontiers in Immunology, 2012 (doi:10.3389/fimmu.2012.00312): PI3K, mTOR-dependent and -independent pathways. Chen, Nature Reviews. Immunology, 2013 (doi:10.1038/nri3405): Co-signaling receptors. Okkenhaug, Annual Reviews. Immunology, 20
- MAP3K8: levels 0-1. HGNC:6860 Reviews: Vanhaesebroeck, the Biochemical Journal, 2000 (doi:10.1042/0264-6021:3460561): PI3K, PDK, and Akt activation. Schulze-Luehrmann, Immunity, 2006 (doi:10.1016/j.immuni.2006.10.010): TCR signaling to NFkB. Symons, TRENDs in Immunology, 2006 (10.1016/j.it.2005.11.007): MAPKs in Immunity.
- Kinases: levels 0-1. Several proteins Reviews: Holmberg, Trends in Biochemical Sciences, 2002 (doi:10.1016/S0968-0004(02)02207-7): NFAT inactivation by pshosphorylation.
- p105, p50: symbol NFKB1; levels 0-1. HGNC:7794 Reviews: Gantke, Cell Research, 2011 (doi:10.1038/cr.2010.173) Gantke, Immunological Reviews, 2012 (doi:10.1111/j.1600-065X.2012.01104.x). Papers: Beinke, Molecular and Cellular Biology, 2003 (doi.10.1128/MCB.24.21.9658). - In BMDMs from BALB/c mice were and RAW264.7 cells. Roget, Molecular and Cellular Biology, 2012 (doi:10.1128/MCB.01065-12). - In mouse Bone marrow-derived macrophages (BMDM) Choi, Journal of Biologica Chemistry, 2010 (doi:10.1074/jbc.M110.158394) - In mouse primary epithelial cells
- MAP3K7: symbol TAK1; levels 0-1. HGNC:6859 Reviews: Kawai, Cell Death and Differentiation, 2006 (doi:10.1038/sj.cdd.4401850) Troutman, Cell Cycle, 2012 (doi:10.4161/cc.21572) Chattopadhyay, Cytokine & growth factor reviews, 2014 (doi:10.1016/j.cytogfr.2014.06.002) Ajibade, Trends in Immunology, 2013 (doi:10.1016/j.it.2013.03.007)
- TAB1/2/3: symbol TAB; levels 0-1. HGNC:18157 HGNC:17075 HGNC:30681 Reviews: Kawai, Cell Death and Differentiation, 2006 (doi:10.1038/sj.cdd.4401850) Ajibade, Trends in Immunology, 2013 (doi:10.1016/j.it.2013.03.007)
- MAP3K7 cytoplasmic: symbol TAK1c; levels 0-1. Cytoplasmic TAK1 Reviews: Ajibade, Trends in Immunology, 2013 (doi:10.1016/j.it.2013.03.007) Chattopadhyay, Cytokine & growth factor reviews, 2014 (doi:10.1016/j.cytogfr.2014.06.002) Papers: Cui, Molecular and Cellular Biology, 2012 (doi:10.1128/MCB.00722-12) - In HEK 293 cells and HeLa cells.
- MAP2K1/2: symbol MAP2K2; levels 0-1. HGNC:6840 HGNC:6842 Reviews: Symons, Trends in Immunology, 2006 (doi:10.1016/j.it.2005.11.007) Meng, Protein and Cell, 2011 (doi:10.1007/s13238-011-1113-3) Gantke, Cell Research, 2011 (doi:10.1038/cr.2010.173) Gantke, Immunological Reviews, 2012 (doi:10.1111/j.1600-065X.2012.01104.x). Papers: Beinke, Molecular and Cellular Biology, 2003 (doi.10.1128/MCB.24.21.9658). - In BMDMs from BALB/c mice were and RAW264.7 cells. Roget, Molecular and Cellular Biology, 2012 (doi:10.1128/MCB.01065-12). - In mouse Bone marrow-derived macrophages (BMDM)
- MAP2K3/6: symbol MAP2K3; levels 0-1. HGNC:6843 HGNC:6846 Reviews: Symons, Trends in Immunology, 2006 (doi:10.1016/j.it.2005.11.007) Meng, Protein and Cell, 2011 (doi:10.1007/s13238-011-1113-3)
- MAP2K4/7: symbol MAP2K7; levels 0-1. HGNC:6844 HGNC:6847 Reviews: Symons, Trends in Immunology, 2006 (doi:10.1016/j.it.2005.11.007) Meng, Protein and Cell, 2011 (doi:10.1007/s13238-011-1113-3)

This is  Rodríguez-Jorge2019 - Boolean model of combined TCR and TLR5 signaling for CD4 + T cell activation (SBML model, repository sybila/biodivine-boolean-models).



CD4+ T cells recognize antigens through their T cell receptors (TCRs); however, additional signals involving costimulatory receptors, for example, CD28, are required for proper T cell activation. Alternative costimulatory receptors have been proposed, including members of the Toll-like receptor (TLR) family, such as TLR5 and TLR2. To understand the molecular mechanism underlying a potential costimulatory role for TLR5, we generated detailed molecular maps and logical models for the TCR and TLR5 signaling pathways and a merged model for cross-interactions between the two pathways. Furthermore, we validated the resulting model by analyzing how T cells responded to the activation of these pathways alone or in combination, in terms of the activation of the transcriptional regulators CREB, AP-1 (c-Jun), and NF-κB (p65). Our merged model accurately predicted the experimental results, showing that the activation of TLR5 can play a similar role to that of CD28 activation with respect to AP-1, CREB, and NF-κB activation, thereby providing insights regarding the cross-regulation of these pathways in CD4+ T cells. (part 2 of 3)